Organism: Homo sapiens
Location: Cytoplasm; Cell membrane (Probable)
General function: Involved in guanyl-nucleotide exchange factor activity
Specific function: May be involved in cytoskeletal organization. May also be involved in the stimulation of transcription in a Ras-independent fashion. Guanine nucleotide exchange factor for the small GTPase RALA
Domains: PH (PF00169), RasGEF (PF00617)

## Associated metabolites
Guanosine triphosphate; Guanosine diphosphate; Guanosine monophosphate

## Gene Ontology
Component: cell part; intracellular
Function: guanyl-nucleotide exchange factor activity; gtpase regulator activity; nucleoside-triphosphatase regulator activity; enzyme regulator activity
Process: small gtpase mediated signal transduction; intracellular signal transduction; signal transduction; regulation of cellular process; regulation of biological process; biological regulation

## References
PMID 15489334, PMID 15164053, PMID 10747847, PMID 9205841

Protein: Ras-specific guanine nucleotide-releasing factor RalGPS1 (gene RALGPS1, UniProt Q5JS13, HMDBP11485, locus 9q33.3); also called Ral GEF with PH domain and SH3-binding motif 1, Ral guanine nucleotide exchange factor 2, RalA exchange factor RalGPS1, RalGEF 2